A compound

## Properties
* Formula: C18H25NO2
* Exact mass: 287.1885
* Mol weight: 287.3966

The compound described above: 4-Aminoestra-1,3,5(10)-triene-3,17beta-diol
KEGG compound C15005

## Cross-references
* PubChem: 17396002
* ChEBI: 79528
* NIKKAJI: J893.839C
